Mesodermal commitment pathway
Homo sapiens pathway, WikiPathways WP2857
Classified as: regulatory pathway

Model depicting mesodermal specification based on the literature and highly enriched gene expression profiles via comparison across dozens of independent induced and embryonic pluripotent stem cell lines, following differentiation to multiple lineages (ectoderm, mesoderm, endoderm, embryoid body). The underlying genomic data can be obtained from www.synapse.org.

Proteins on this pathway have targeted assays available via the CPTAC Assay Portal.

Developed using Gene Ontology mesoderm process associated genes and interactions from the software NetPerspective (AltAnalyze). A preliminary layout was obtained using the exported SIF file in Cytoscape's Cerebral plugin.

How the pathway is wired (the order is not curated; it follows the arrows of the diagram):
1. INHBA is linked to WNT3A
2. INHBA -> BMP4
3. INHBA -| NODAL
4. INHBA -> ACVR2A
5. INHBA -> ACVR2B
6. INHBA -> ACVR1
7. WNT3A -> DKK1
8. DKK1 -> WNT3
9. WNT3 -> DKK1
10. WNT3 -> (FZD4, FZD5, FZD8)
11. (FZD4, FZD5, FZD8) -> T (dashed line; PMID 10617567)
12. T is required for WNT3
13. T is required for (ZIC2, TRIM28, MEIS1, ADAM19, FOXA2, MSGN1, FGF8, AXIN2) (PMID 10617567)
14. (ZIC2, TRIM28, MEIS1, ADAM19, FOXA2, MSGN1, FGF8, AXIN2) -> Mesoderm Specification
15. BMP4 -> BMPR1A
16. BMP4 -> BMPR2
17. BMP4 is linked to SMAD1
18. BMPR1A -> BMPR2
19. BMPR1A -> ACVR1
20. BMPR1A -> SMAD1
21. BMPR2 -> BMP4
22. BMPR2 -> BMPR1A
23. BMPR2 is linked to ACVR1
24. BMPR2 -> SMAD1
25. ACVR1 is linked to ACVR2A
26. ACVR1 -> BMPR1A
27. ACVR1 is linked to BMPR2
28. ACVR1 is linked to SMAD3
29. ACVR1 -> SMAD1
30. ACVR1 -> SMAD2
31. ACVR2A is linked to ACVR1
32. SMAD3 -> BMP7
33. SMAD3 is linked to EPB41L5
34. SMAD3 is linked to YAP1
35. SMAD3 -> SMAD1
36. SMAD3 -> AXIN1
37. SMAD3 -> SMAD2
38. SMAD3 is linked to SMAD4
39. SMAD3 -> SNAI1
40. BMP7 -> ACVR2A
41. BMP7 -> BMPR1A
42. BMP7 -> BMPR2
43. BMP7 is linked to ACVR2B
44. BMP7 -> ACVR1
45. BMP7 is linked to SMAD1
46. ACVR2B is linked to SMAD2
47. SMAD2 drives transcription or translation of NODAL
48. SMAD2 is linked to PRKAR1A
49. SMAD2 is linked to SMAD3
50. SMAD2 is linked to EPB41L5
51. SMAD2 is linked to YAP1
52. SMAD2 is linked to SMAD1
53. SMAD2 -> FOXH1
54. SMAD2 -> LEF1
55. SMAD2 -> NANOG
56. NODAL -> ACVR2A
57. NODAL -> ACVR2B
58. NODAL is linked to SMAD2
59. PRKAR1A -> PRKACA
60. PRKACA -> RPL38
61. PRKACA -> PRKAR1A
62. PRKACA -> HAND1
63. YAP1 is linked to TEAD1
64. YAP1 is linked to SMAD2
65. TEAD1 is linked to YAP1
66. TEAD1 is linked to SRF
67. SRF -> HMGA2
68. HMGA2 is linked to SMAD1
69. SMAD1 -> SMAD3
70. SMAD1 is linked to YAP1
71. SMAD1 is linked to SMAD2
72. SMAD1 is linked to SMAD4
73. SMAD4 is linked to SMAD3
74. SMAD4 is linked to SMAD1
75. SMAD4 is linked to SMAD2
76. SMAD4 is linked to SNAI1
77. SMAD4 -> LEF1
78. SMAD4 -> TCF7L1
79. LEF1 is linked to SMAD3
80. LEF1 -> NANOG
81. NANOG drives transcription or translation of NODAL
82. NANOG drives transcription or translation of EOMES
83. NANOG -> GDF3
84. NANOG -> TBX3
85. TBX3 drives transcription or translation of KLF4
86. KLF4 is linked to SMAD3
87. KLF4 is linked to SMAD2
88. KLF4 -> SRF
89. TCF7L1 drives transcription or translation of SNAI1
90. TCF7L1 drives transcription or translation of NANOG
91. FOXH1 drives transcription or translation of NODAL
92. FOXH1 is linked to SMAD3
93. FOXH1 -> SMAD2
94. FOXH1 is linked to SMAD4
95. AXIN1 is linked to SMAD3
96. AXIN1 is linked to HTT
97. HTT -> SETD2
98. SETD2 is linked to SMAD3
99. SETD2 -> HTT
100. NOG -| AMH
101. NOG -> BMP4
102. NOG -| BMP7
103. AMH -> BMPR2
104. TWSG1 -> CHRD
105. TWSG1 -> BMP4
106. TWSG1 -> BMP7
107. CHRD -| AMH
108. CHRD -> BMP4
109. CHRD -| BMP7
110. FGFR1 is linked to JAK2
111. FGFR1 -> SNAI1
112. MIR125B1 -| (POU5F1, NANOG) (dashed line; PMID 22545159)
113. (MIR200A, MIR141-5p) -| MIR200A and MIR141 Targets (Induced in Endoderm) (KLF5, PAX6, ARID5B, HNF4A, GATA6, FOXC1, FOXA1, PITX2, FOXA2, RARB, BHLHE40, GATA3, SOX17)
114. MIR653 (MIR373) -| MIR653 Targets (Induced in Stem Cells) (PLCH1, WDFY2, SESN1, DDAH1, PBX1, PARP8, HPRT1, TCF4, ACACA, TRERF1)
115. MIR653 (MIR373) -| MIR653 Targets (Induced in Ectoderm) (WDFY2, PARP8, RGS10, CUL4B, SESN1, SCHIP1, PLCH1, TRIM5, CEP250, PBX1, SLC2A12, C11orf30 (EMSY), ATP8B2, HPRT1, VAV3, TCF4)
116. MIR372 -| MIR372 Targets (Induced in Stem Cells) (C2orf44 (WDCP), CSRP2, CCND1, CCDC6, ASCC3, CCDC88A, ARL4A, C6orf201 (TEX56P))
117. MIR372 -| MIR372 Targets (Induced in Ectoderm) (ATP8B2, CEP250, C11orf30 (EMSY), C9orf72, CSRP2, ARL4A, CCND1)
118. MIR373 -| MIR373 Targets (Induced in Ectoderm) (ZNF462, ELP4, PHF6, TOX3, C11orf30 (EMSY))
119. MIR373 -| MIR373 Targets (Induced in Stem Cells)
120. TEAD2 is linked to YAP1
121. LATS1 -> YAP1
122. MACF1 is linked to AXIN1
123. PPP2CA is linked to AXIN1
124. MIR375 -| MIR375 Targets (Induced in Ectoderm) (PIAS1, NLK, BCORL1, DIP2A, AHDC1, CRTC1, ELK4, PBX3, ZFHX4)
125. MIR375 -| MIR375 Targets (Induced in Stem Cells) (UBR5, SOX21, C1QBP, ZIC3, TRIM71, DNMT3B, WDHD1, JARID2, CTBP2, MTF2, ZIC5, AEBP2, NCAPG2, ZNF281, GRHL2, TET1)
126. MIR302C -| (LEFTY1, LEFTY2) (PMID 21266536)
127. (LEFTY1, LEFTY2) -| NODAL
128. EXT1 is linked to EXT2
129. (EXT1, EXT2) -> Mesoderm Specification
130. SMAD6 -| TBX6 (PMID 19561075)
131. TBX6 -> DLL1
132. TBX6 -> HES7 (PMID 11260262)
133. TBX6 -| SOX2 (PMID 21331042)
134. DLL1 -> Mesoderm Specification (PMID 15986483)
135. HES7 -| Ectoderm Specification
136. SOX2 -> Ectoderm Specification
137. FOXC1 -> TBX1
138. TBX1 -| SMAD1
139. SOX2 is required for (LEFTY1, LEFTY2)
140. NFE2L2 is required for (LEFTY1, LEFTY2)
141. FOXC2 -> TBX1
142. KDM6A is linked to SRF
143. MIXL1 -> Mesoderm Specification

Members (153): PIAS1, NLK, BCORL1, DIP2A, AHDC1, CRTC1, ELK4, PBX3, ZFHX4, PLCH1, WDFY2, WDCP, PRKACA, EOMES, NOG, GDF3, RARG, PARP8, TEAD2, NODAL, GRHL2, HES7, SMAD1, SESN1, RGS10, SMAD3, FOXC1, KLF5, JAK2, ZIC2, CSRP2, CUL4B, SMAD4, DLL1, YAP1, EXT1, DDAH1, TRIM28, ATP8B2, CCND1, PAX6, ASCC3, ZNF462, NABP2, MEIS1, BMP4, MIR302C, HTT, TEAD1, BMPR2, CEP250, EMSY, MACF1, PBX1, MIR125B1, ARID5B, TBX6, CCDC6, ELP4, ACVR2A, SCHIP1, HNF4A, ADAM19, C9orf72, TBX3, GATA6, TRIM5, SMAD6, WNT3A, TCF7L1, PHF6, FGFR1, MIR373, LATS1, TBX1, CCDC88A, KDM6A, AXIN1, HPRT1, ARL4A, EPB41L5, MBTD1, BMP7, ACVR2B, NANOG, FOXA1, TCF4, SNAI1, FOXA2, TOX3, POU5F1, MIXL1, RPL38, SLC2A12, FOXH1, PITX2, CHRD, FOXC2, WNT3, ACACA, KLF4, SETD2, BMPR1A, TOX, INHBA, TRERF1, TEX56P, SOX2, MSGN1, LEF1, PRKAR1A, MIR200A, HMGA2, SRF, TWSG1, HAND1, PPP2CA, ACVR1, SMAD2, DKK1, EXT2, RARB, LEFTY1, BHLHE40, VAV3, AMH, GATA3, MIR372, MIR141, SOX17, LEFTY2, FZD4, FZD5, FZD8, FGF8, AXIN2, NFE2L2, MIR375, UBR5, SOX21, C1QBP, ZIC3, TRIM71, DNMT3B, WDHD1, JARID2, CTBP2, MTF2, ZIC5, AEBP2, NCAPG2, ZNF281, TET1

Diagram labels: Nucleus
References:
- Takemoto T et al. (2011) Tbx6-dependent Sox2 regulation determines neural or mesodermal fate in axial stem cells. Nature. PMID 21331042
- Bessho Y et al. (2001) Hes7: a bHLH-type repressor gene regulated by Notch and expressed in the presomitic mesoderm. Genes Cells. PMID 11260262
- Chen YL et al. (2009) Smad6 inhibits the transcriptional activity of Tbx6 by mediating its degradation. J Biol Chem. PMID 19561075
- Wong SS et al. (2012) miR-125b promotes early germ layer specification through Lin28/let-7d and preferential differentiation of mesoderm in embryonic stem cells. PLoS One. PMID 22545159
- Yamaguchi TP et al. (1999) T (Brachyury) is a direct target of Wnt3a during paraxial mesoderm specification. Genes Dev. PMID 10617567
- White PH et al. (2005) Dll1 is a downstream target of Tbx6 in the paraxial mesoderm. Genesis. PMID 15986483
- Barroso-delJesus A et al. (2011) The Nodal inhibitor Lefty is negatively modulated by the microRNA miR-302 in embryonic stem cells. FASEB J. PMID 21266536